superpathway of cholesterol biosynthesis

Organisms with evidence: Homo sapiens
Source: MetaCyc
The source copy stores no step order; order and directions below are inferred from shared metabolites.

Steps:
1. 2 acetyl-CoA <=> acetoacetyl-CoA + coenzyme A (EC 2.3.1.16, 2.3.1.9; ACETYL-COA-ACETYLTRANSFER-RXN)
   enzyme: acetyl-CoA C-acetyltransferase [Pseudomonas simiae], encoded by PS417_10515 (A0A1N7U0F8)
   enzyme: acetyl-CoA acetyltransferase [Homo sapiens], encoded by ACAT1 (P24752); activated by Na+ (allosteric), K+ (allosteric)
   enzyme: acetyl-CoA C-acetyltransferase [Enterococcus faecalis], encoded by mvaE (Q9FD70); inhibited by coenzyme A (competitive)
   enzyme: acetyl-CoA acetyltransferase [Clostridium kluyveri], encoded by thlA1 (A5N3I5); cofactors: L-selenomethionine
   enzyme: acetyl-CoA C-acetyltransferase, gene not recorded (protein acetyl-CoA C-acetyltransferase monomer)
   enzyme: acetyl-CoA acetyltransferase [Cupriavidus necator], encoded by phbA (H16_A1438)
   enzyme: acetyl-CoA C-acetyltransferase [Cupriavidus necator], encoded by bktB (H16_A1445)
   enzyme: acetoacetyl-CoA β-ketothiolase [Metallosphaera sedula], encoded by Msed_0656 (A4YEH9)
   enzyme: acetoacetyl-CoA thiolase, gene not recorded
   enzyme: acetyl-CoA acetyltransferase [Escherichia coli], encoded by atoB (b2224); inhibited by acetoacetyl-CoA; located in cytosol
   enzyme: acetyl-CoA acetyltransferase [Cereibacter sphaeroides], encoded by phaA (Q3IZW1)
   enzyme: acetyl-CoA acetyltransferase [Homo sapiens], encoded by ACAT2 (Q9BWD1)
   enzyme: acetyl-CoA acetyltransferase [Clostridium acetobutylicum], encoded by thl (CA_C2873); inhibited by iodoacetamide, 5,5'-dithio-bis-2-nitrobenzoate, coenzyme A (competitive), ATP, butanoyl-CoA; located in cytosol
   enzyme: acetyl-CoA C-acetyltransferase [Methylibium petroleiphilum PM1], encoded by Mpe_A3367 (A2SL81)
   enzyme: acetyl-CoA acetyltransferase [Saccharomyces cerevisiae], encoded by ERG10 (YPL028W); located in cytoplasm
   enzyme: acetyl-CoA acetyltransferase [Arabidopsis thaliana], encoded by AACT2, AACT1
   enzyme: acetyl-CoA acetyltransferase [Methanothermococcus thermolithotrophicus], encoded by mvaE (A0A384E138)
2. acetoacetyl-CoA + H2O + acetyl-CoA <=> H+ + coenzyme A + (S)-3-hydroxy-3-methylglutaryl-CoA (EC 2.3.3.10; HYDROXYMETHYLGLUTARYL-COA-SYNTHASE-RXN)
   enzyme: hydroxymethylglutaryl-CoA synthase [Homo sapiens], encoded by HMGCS1 (Q01581), HMGCS2 (P54868)
   enzyme: hydroxymethylglutaryl-CoA synthase [Enterococcus faecalis], encoded by mvaS (Q9FD71); cofactors: Mg2+
   enzyme: hydroxymethyl glutaryl-CoA synthase [Ustilago maydis], encoded by Hcs1 (UMAG_05362)
   enzyme: hydroxymethylglutaryl-CoA synthase [Saccharomyces cerevisiae], encoded by hmgS (YML126C); inhibited by Cd2+, 2-bromoacetyl CoA, acetoacetyl-CoA (competitive), (S)-3-hydroxy-3-methylglutaryl-CoA (competitive), phenylarsenious oxide, coenzyme A, N-ethylmaleimide, p-chloromercuribenzoate, arsenite
   enzyme: hydroxymethylglutaryl CoA synthase [Arabidopsis thaliana], encoded by BAP1 (At4g11820)
   enzyme: hydroxymethylglutaryl-CoA synthase [Haloferax volcanii], encoded by hmgB (HVO_2419)
   enzyme: hydroxymethylglutaryl-CoA synthase [Methanothermococcus thermolithotrophicus], encoded by hmgS (A0A384E143)
3. 2 H+ + 2 NADPH + (S)-3-hydroxy-3-methylglutaryl-CoA <=> 2 NADP+ + coenzyme A + (R)-mevalonate (EC 1.1.1.34; 1.1.1.34-RXN)
   enzyme: 3-hydroxy-3-methylglutaryl-coenzyme A reductase [Homo sapiens], encoded by HMGCR (P04035); inhibited by cholesterol
   enzyme: 3-hydroxy-3-methylglutaryl-CoA reductase [Saccharomyces cerevisiae], encoded by HMG1 (YML075C); inhibited by ergosterol; located in membrane
   enzyme: 3-hydroxy-3-methylglutaryl-coenzyme A reductase [Sulfolobus solfataricus], encoded by hmgA (SSO0531)
   enzyme: 3-hydroxy-3-methylglutaryl coenzyme A reductase [Arabidopsis thaliana], encoded by HMG1 (At1g76490)
   enzyme: hydroxymethylglutaryl-CoA reductase [Enterococcus faecalis], encoded by mvaE (Q9FD70); inhibited by fluvastatin (competitive)
   enzyme: 3-hydroxy-3methylglutary-CoA reductase [Saccharomyces cerevisiae], encoded by HMG2 (YLR450W); inhibited by ergosterol; located in membrane
   enzyme: 3-hydroxy-3methylglutary-CoA reductase [Thermoplasma acidophilum], encoded by mvaA (Q9C4N0)
   enzyme: 3-hydroxy-3methylglutary-CoA reductase [Haloferax volcanii], encoded by hmgA (HVO_2583)
   enzyme: 3-hydroxy-3methylglutary-CoA reductase [Methanothermococcus thermolithotrophicus], encoded by hmgA (A0A4V8GZY0)
4. (R)-mevalonate + ATP <=> H+ + (R)-5-phosphomevalonate + ADP (EC 2.7.1.36; MEVALONATE-KINASE-RXN)
   enzyme: mevalonate kinase [Methanocaldococcus jannaschii], encoded by mvk (MJ1087)
   enzyme: mevalonate kinase, gene not recorded
   enzyme: mevalonate kinase [Methanosarcina mazei], encoded by mvk (Q8PW39)
   enzyme: mevalonate kinase [Saccharomyces cerevisiae], encoded by ERG12 (YMR208W); located in cytoplasm
   enzyme: mevalonate kinase [Arabidopsis thaliana], encoded by MVK (At5g27450)
   enzyme: mevalonate kinase [Homo sapiens], encoded by MVK (Q03426); activated by (2E,6E)-farnesyl diphosphate (allosteric); inhibited by geranyl diphosphate
5. (R)-5-phosphomevalonate + ATP <=> (R)-mevalonate diphosphate + ADP (EC 2.7.4.2; PHOSPHOMEVALONATE-KINASE-RXN)
   enzyme: phosphomevalonate kinase, gene not recorded
   enzyme: phosphomevalonate kinase [Homo sapiens], encoded by PMVK (Q15126); located in peroxisomal lumen
   enzyme: phosphomevalonate kinase [Saccharomyces cerevisiae], encoded by ERG8 (YMR220W); located in cytoplasm
6. (R)-mevalonate diphosphate + ATP => isopentenyl diphosphate + CO2 + ADP + phosphate (EC 4.1.1.33; DIPHOSPHOMEVALONTE-DECARBOXYLASE-RXN)
   enzyme: mevalonate diphosphate decarboxylase [Arabidopsis thaliana], encoded by MVD1 (At2g38700)
   enzyme: mevalonate diphosphate decarboxylase [Saccharomyces cerevisiae], encoded by MVD1 (YNR043W)
   enzyme: diphosphomevalonate decarboxylase [Homo sapiens], encoded by MVD (P53602); inhibited by diphosphoglycolyl proline (competitive)
7. isopentenyl diphosphate <=> prenyl diphosphate (EC 5.3.3.2; IPPISOM-RXN)
   enzyme: IPP isomerase [Saccharomyces cerevisiae], encoded by IDI1 (YPL117C); located in cytoplasm
   enzyme: isopentenyl diphosphate isomerase [Arabidopsis thaliana], encoded by IPP2 (At3g02780), IPP1 (At5g16440)
   enzyme: isopentenyl-diphosphate delta-isomerase [Homo sapiens], encoded by IDI1 (Q13907); activated by Mg2+ (allosteric); located in peroxisome
   enzyme: isopentenyl-diphosphate Δ-isomerase [Escherichia coli], encoded by idi (b2889); cofactors: Zn2+, Mg2+; inhibited by bromohydrin of isopentenyl pyrophosphate, iodoacetamide; located in cytosol
   enzyme: isopentenyl-diphosphate delta-isomerase [Homo sapiens], encoded by IDI2 (Q9BXS1); located in peroxisome
   enzyme: isopentenyl-diphosphate δ-isomerase [Sulfolobus shibatae], encoded by fni (J5U23_00185); cofactors: Mg2+, FMN
   enzyme: isopentenyl pyrophosphate isomerase, gene not recorded
   enzyme: IPP isomerase [Halobacterium sp. NRC-1], encoded by idiA (A0A4D6GUU4)
   enzyme: IPP isomerase [Methanocaldococcus jannaschii], encoded by fni (MJ0862)
8. prenyl diphosphate + isopentenyl diphosphate => geranyl diphosphate + diphosphate (EC 2.5.1.1; GPPSYN-RXN)
   enzyme: dimethylallyltransferase [Saccharomyces cerevisiae], encoded by FPP1 (YJL167W); located in cytoplasm
   enzyme: dimethylallyltransferase [Homo sapiens], encoded by FDPS (P14324); cofactors: Mg2+
   enzyme: geranyl pyrophosphate synthase [Hevea brasiliensis], encoded by hbgg (Q94ID7)
   enzyme: geranyl diphosphate synthase [Penicillium aethiopicum], encoded by VrtD (D7PHZ5)
   enzyme: geranylpyrophosphate synthase [Arabidopsis thaliana], encoded by GPPS (At2g34630); located in chloroplast
   enzyme: dimethylallyltranstransferase [Methanothermobacter marburgensis], encoded by idsA (MTBMA_c05390); activated by Mn2+ (allosteric), Mg2+ (allosteric)
   enzyme: geranyl pyrophosphate synthase [Mentha x piperita], encoded by GPPS-lsu (Q9SBR3) + GPPS-ssu (Q9SBR4); inhibited by zoledronate (competitive), pamidronate, minodronate (competitive), alendronate, herbicide 14A, risedronate
   enzyme: geranyl diphosphate synthase, gene not recorded (protein GPPS.SSU + GPPS.LSU)
   enzyme: geranyl diphosphate synthase, gene not recorded (protein stellata-2,6,19-triene synthase); cofactors: Mg2+
   enzyme: geranyl pyrophosphate synthase [Capsicum annuum], encoded by GGPPS (P80042)
   enzyme: dimethylallyltransferase [Homo sapiens], encoded by GGPS1 (O95749)
   enzyme: dimethylallyltranstransferase [Artemisia annua], encoded by FPS1 (CTI12_AA043570)
   enzyme: dimethylallyltranstransferase [Arabidopsis thaliana], encoded by FPS1 (At5g47770)
   enzyme: geranyl diphosphate synthase [Escherichia coli], encoded by ispA (b0421); cofactors: Mg2+; inhibited by iodoacetamide; located in cytosol
   enzyme: geranyl diphosphate synthase [Ips pini], encoded by GPPS (Q58GE8)
   enzyme: geranyl diphosphate synthase [Clarkia breweri], encoded by GPPS.LSU, GPPS.SSU
   enzyme: geranyl diphosphate synthase [Aspergillus stellatus], encoded by Stl-SS
   follows step 6
9. geranyl diphosphate + isopentenyl diphosphate => (2E,6E)-farnesyl diphosphate + diphosphate (EC 2.5.1.10; FPPSYN-RXN)
   enzyme: farnesyl diphosphate synthase, gene not recorded (protein stellata-2,6,19-triene synthase); cofactors: Mg2+
   enzyme: ω,E,E-farnesyl diphosphate synthase [Homo sapiens], encoded by GGPS1 (O95749)
   enzyme: ω,E,E-farnesyl diphosphate synthase [Ginkgo biloba], encoded by FPS (Q5YJK5); located in cytosol
   enzyme: ω,E,E-farnesyl diphosphate synthase [Mycobacterium tuberculosis], encoded by Rv3398c; cofactors: Mg2+
   enzyme: ω,E,E-farnesyl diphosphate synthase [Capsicum annuum], encoded by GGPPS (P80042)
   enzyme: ω,E,E-farnesyl diphosphate synthase [Arabidopsis thaliana], encoded by FPS1 (At5g47770), FPS2 (At4g17190)
   enzyme: ω,E,E-farnesyl diphosphate synthase [Methanothermobacter marburgensis], encoded by idsA (MTBMA_c05390); activated by Mg2+ (allosteric), Mn2+ (allosteric)
   enzyme: farnesyl diphosphate synthase [Escherichia coli], encoded by ispA (b0421); cofactors: Mg2+; inhibited by iodoacetamide; located in cytosol
   enzyme: ω,E,E-farnesyl diphosphate synthase [Homo sapiens], encoded by FDPS (P14324); cofactors: Mg2+
   enzyme: farnesyl pyrophosphate synthase [Hevea brasiliensis], encoded by hbgg (Q94ID7)
   enzyme: farnesyl diphosphate synthase, gene not recorded (protein phomopsene synthase)
   enzyme: ω,E,E-farnesyl diphosphate synthase [Saccharomyces cerevisiae], encoded by FPP1 (YJL167W); located in cytoplasm
   enzyme: farnesyl diphosphate synthase [Solanum lycopersicum], encoded by LeFPS1 (O65004); cofactors: Mg2+
   enzyme: farnesyl diphosphate synthase [Diaporthe amygdali], encoded by PS
   enzyme: farnesyl diphosphate synthase [Aspergillus stellatus], encoded by Stl-SS
   follows step 6
10. 2 (2E,6E)-farnesyl diphosphate => presqualene diphosphate + diphosphate (EC 2.5.1.103; RXN-12263)
   enzyme: farnesyl-diphosphate:farnesyl-diphosphate farnesyltransferase [Panax ginseng], encoded by PSS (O48666)
   enzyme: farnesyl-diphosphate:farnesyl-diphosphate farnesyltransferase [Arabidopsis thaliana], encoded by SQS2 (At4g34650), SQS1 (At4g34640); located in endoplasmic reticulum
   enzyme: squalene synthase [Botryococcus braunii], encoded by SS (Q9SDW9)
   enzyme: presqualene diphosphate synthase [Rhodopseudomonas palustris BisB5], encoded by hpnD (Q133E1)
   enzyme: farnesyl-diphosphate:farnesyl-diphosphate farnesyltransferase [Saccharomyces cerevisiae], encoded by ERG9 (YHR190W)
   enzyme: presqualene diphosphate synthase [Botryococcus braunii], encoded by SSL-1 (G0Y286)
   enzyme: farnesyl-diphosphate:farnesyl-diphosphate farnesyltransferase [Homo sapiens], encoded by FDFT1 (P37268); inhibited by zaragozic acid C (competitive); located in endoplasmic reticulum
11. presqualene diphosphate + NAD(P)H + H+ => squalene + NAD(P)+ + diphosphate (EC 2.5.1.21; RXN66-281)
   enzyme: presqualene diphosphate:farnesyl-diphosphate farnesyltransferase [Arabidopsis thaliana], encoded by SQS1 (At4g34640), SQS2 (At4g34650); located in endoplasmic reticulum
   enzyme: presqualene diphosphate:farnesyl-diphosphate farnesyltransferase [Panax ginseng], encoded by PSS (O48666)
   enzyme: presqualene diphosphate:farnesyl-diphosphate farnesyltransferase [Saccharomyces cerevisiae], encoded by ERG9 (YHR190W)
   enzyme: presqualene diphosphate:farnesyl-diphosphate farnesyltransferase [Homo sapiens], encoded by FDFT1 (P37268); located in endoplasmic reticulum
12. squalene + oxygen + a reduced [NADPH-hemoprotein reductase] => (3S)-2,3-epoxy-2,3-dihydrosqualene + H2O + an oxidized [NADPH-hemoprotein reductase] (EC 1.14.14.17; SQUALENE-MONOOXYGENASE-RXN)
   enzyme: squalene,NADPH:oxygen oxidoreductase (2,3-epoxidizing) [Homo sapiens], encoded by SQLE (Q14534); cofactors: FAD; inhibited by tellurite (noncompetitive), selenite (noncompetitive); located in endoplasmic reticulum
   enzyme: squalene epoxidase [Panax notoginseng], encoded by SE (Q1PID4)
   enzyme: squalene monooxygenase [Methylococcus capsulatus], encoded by MCA2872 (Q603D5)
   enzyme: squalene,NADPH:oxygen oxidoreductase (2,3-epoxidizing) [Saccharomyces cerevisiae], encoded by ERG1 (YGR175C); cofactors: FAD, NADPH; inhibited by terbinafine
   enzyme: squalene monooxygenase [Arabidopsis thaliana], encoded by SQE1 (At1g58440)
   enzyme: squalene,hydrogen-donor:oxygen oxidoreductase (2,3-epoxidizing) [Saccharomyces cerevisiae], encoded by ERG1 (YGR175C); cofactors: FAD, NADPH; inhibited by terbinafine
13. (3S)-2,3-epoxy-2,3-dihydrosqualene => lanosterol (EC 5.4.99.7; LANOSTEROL-SYNTHASE-RXN)
   enzyme: lanosterol synthase [Methylococcus capsulatus], encoded by osc (Q603D4)
   enzyme: lanosterol synthase [Homo sapiens], encoded by LSS (P48449); inhibited by Ro 48-8701; located in endoplasmic reticulum
   enzyme: 2,3-oxidosqualene-lanosterol cyclase [Saccharomyces cerevisiae], encoded by ERG7 (YHR072W)
14. lanosterol + 3 oxygen + 3 reduced [NADPH-hemoprotein reductase] => 4,4-dimethyl-5-α-cholesta-8,14,24-trien-3-β-ol + formate + 3 oxidized [NADPH-hemoprotein reductase] + 4 H2O + H+ (EC 1.14.14.154; RXN3O-130)
   enzyme: lanosterol 14a-demethylase [Saccharomyces cerevisiae], encoded by ERG11 (YHR007C); inhibited by buthiobate, ketoconazole; located in plasma membrane (sensu Fungi)
   enzyme: lanosterol 14α-demethylase [Homo sapiens], encoded by CYP51A1 (Q16850); inhibited by ketoconazole, miconazole; located in endoplasmic reticulum
15. 4,4-dimethyl-5-α-cholesta-8,14,24-trien-3-β-ol + NADPH + H+ => 14-demethyllanosterol + NADP+ (EC 1.3.1.70; RXN66-306)
   enzyme: C-14 sterol reductase [Saccharomyces cerevisiae], encoded by ERG24 (YNL280C); inhibited by fenpropimorph
   enzyme: 4,4-dimethyl-5α-cholesta-8,24-dien-3β-ol:NADP+ Δ14-oxidoreductase [Homo sapiens], encoded by LBR (Q14739); inhibited by 2,6-dimethyl-4-tridecyl-morpholine, cis-fenpropimorph; located in nuclear inner membrane
16. 14-demethyllanosterol + 3 oxygen + 6 ferrocytochrome b5 + 5 H+ => 4α-carboxy-4β-methyl-5α-cholesta-8,24-dien-3β-ol + 6 ferricytochrome b5 + 4 H2O (EC 1.14.18.9; RXN-13712)
   enzyme: 4,4-dimethylzymosterol C4α-methyl monooxygenase [Saccharomyces cerevisiae], encoded by ERG25 (YGR060W)
   enzyme: 4,4-dimethylzymosterol C4-methyl monooxygenase [Homo sapiens], encoded by MSMO1 (Q15800); located in endoplasmic reticulum membrane, plasma membrane (sensu Animalia)
17. 4α-carboxy-4β-methyl-5α-cholesta-8,24-dien-3β-ol + NAD(P)+ => 3-dehydro-4-methylzymosterol + NAD(P)H + CO2 (EC 1.1.1.170; RXN66-313)
   enzyme: 4α-carboxy-4β-methyl-5α-cholesta-8,24-dien-3β-ol 3-dehydrogenase (decarboxylating) [Homo sapiens], encoded by NSDHL (Q15738)
   enzyme: 4α-carboxy-4β-methyl-5α-cholesta-8,24-dien-3β-ol:NAD(P)+ 3-oxidoreductase (decarboxylating) [Saccharomyces cerevisiae], encoded by ERG26 (YGL001C); located in endoplasmic reticulum lumen
18. H+ + 3-dehydro-4-methylzymosterol + NADPH => 4α-methyl-5α-cholesta-8,24-dien-3β-ol + NADP+ (EC 1.1.1.270; RXN66-314)
   enzyme: 4α-methylzymosterol 3-dehydrogenase [Homo sapiens], encoded by HSD17B7 (UNQ2563/PRO6243); located in endoplasmic reticulum membrane
   enzyme: 3-keto-4-methylzymosterol reductase [Saccharomyces cerevisiae], encoded by ERG27 (YLR100W); located in endoplasmic reticulum lumen
   enzyme: 3-dehydro-4-methylzymosterol 3-reductase [Methylococcus capsulatus], encoded by sdmB (MCA1017)
19. 4α-methyl-5α-cholesta-8,24-dien-3β-ol + 3 oxygen + 6 ferrocytochrome b5 + 5 H+ => 4α-carboxy-5α-cholesta-8,24-dien-3β-ol + 6 ferricytochrome b5 + 4 H2O (EC 1.14.18.9; RXN-13709)
   enzyme: 4-α-methylzymosterol C4-methyl monooxygenase [Homo sapiens], encoded by MSMO1 (Q15800); located in endoplasmic reticulum membrane, plasma membrane (sensu Animalia)
   enzyme: 4-α-methylzymosterol C4α-methyl monooxygenase [Saccharomyces cerevisiae], encoded by ERG25 (YGR060W)
20. 4α-carboxy-5α-cholesta-8,24-dien-3β-ol + NAD(P)+ => zymosterone + NAD(P)H + CO2 (EC 1.1.1.170; RXN66-318)
   enzyme: 4α-carboxy-5α-cholesta-8,24-dien-3β-ol:NAD(P)+ 3-dehydrogenase (decarboxylating) [Homo sapiens], encoded by NSDHL (Q15738)
   enzyme: 4α-carboxy-5α-cholesta-8,24-dien-3β-ol:NAD(P)+ 3-oxidoreductase (decarboxylating) [Saccharomyces cerevisiae], encoded by ERG26 (YGL001C); located in endoplasmic reticulum lumen
21. H+ + zymosterone + NADPH => zymosterol + NADP+ (EC 1.1.1.270; RXN66-319)
   enzyme: 5α-cholesta-8,24-dien-3-one reductase [Saccharomyces cerevisiae], encoded by ERG27 (YLR100W); located in endoplasmic reticulum lumen
   enzyme: 5α-cholesta-8,24-dien-3-one reductase [Homo sapiens], encoded by HSD17B7 (UNQ2563/PRO6243); located in endoplasmic reticulum membrane
22. zymosterol <=> 5α-cholesta-7,24-dien-3β-ol (EC 5.3.3.5; RXN66-320)
   enzyme: Δ8Δ24-cholestadien-3β-ol Δ7-Δ8-isomerase [Homo sapiens], encoded by EBP (Q15125); inhibited by emopamil (competitive), 2,6-dimethyl-4-tridecyl-morpholine (competitive), 25-azacholesterol (competitive), tamoxifen (competitive)
23. 5α-cholesta-7,24-dien-3β-ol + NADPH + H+ => lathosterol + NADP+ (EC 1.3.1.72; RXN66-321)
   enzyme: lathosterol:NADP+ Δ24-oxidoreductase, gene not recorded (protein 24-dehydrocholesterol reductase precursor); activated by 1-naphthalenesulfonamide, n-(6-aminohexyl)-5- chloro- (allosteric); inhibited by trifluoperazine
   enzyme: lathosterol:NADP+ delta24-oxidoreductase [Homo sapiens], encoded by DHCR24
24. lanosterol + NADPH + H+ => 24,25-dihydrolanosterol + NADP+ (EC 1.3.1.72; RXN66-10)
   enzyme: 24,25-dihydrolanosterol:NADP+ Δ24-oxidoreductase, gene not recorded (protein 24-dehydrocholesterol reductase precursor)
   enzyme: 24,25-dihydrolanosterol:NADP+ delta24-oxidoreductase [Homo sapiens], encoded by DHCR24
   follows step 13
25. 24,25-dihydrolanosterol + 3 oxygen + 3 reduced [NADPH-hemoprotein reductase] => 4,4-dimethyl-5-α-cholesta-8,14-dien-3-β-ol + formate + 4 H2O + 3 oxidized [NADPH-hemoprotein reductase] + H+ (EC 1.14.14.154; RXN-13707)
   enzyme: 24,25-dihydrolanosterol 14α-demethylase [Homo sapiens], encoded by CYP51A1 (Q16850); located in endoplasmic reticulum
26. H+ + 4,4-dimethyl-5-α-cholesta-8,14-dien-3-β-ol + NADPH => 4,4-dimethyl-5α-cholesta-8-en-3β-ol + NADP+ (EC 1.3.1.70; RXN66-14)
   enzyme: 4,4-dimethyl-5α-cholesta-8-en-3-β-ol:NADP+Δ14-oxidoreductase [Homo sapiens], encoded by LBR (Q14739); located in nuclear inner membrane
27. 4,4-dimethyl-5α-cholesta-8-en-3β-ol + 3 oxygen + 6 ferrocytochrome b5 + 5 H+ => 4α-carboxy-4β-methyl-5α-cholesta-8-en-3β-ol + 6 ferricytochrome b5 + 4 H2O (EC 1.14.18.9; RXN-13711)
   enzyme: 4,4-dimethyl-5α-cholest-8-en-3-β-ol C4α-methyl monooxygenase [Homo sapiens], encoded by MSMO1 (Q15800); located in endoplasmic reticulum membrane, plasma membrane (sensu Animalia)
28. 4α-carboxy-4β-methyl-5α-cholesta-8-en-3β-ol + NAD(P)+ => 4α-methyl-5α-cholesta-8-en-3-one + NAD(P)H + CO2 (EC 1.1.1.170; RXN66-18)
   enzyme: 4α-carboxy-4β-methyl-5α-cholesta-8-en-3β-ol:NAD(P)+ 3-oxidoreductase (decarboxylating) [Homo sapiens], encoded by NSDHL (Q15738)
29. 4α-methyl-5α-cholesta-8-en-3-one + NADPH + H+ => 4α-methyl-5α-cholesta-8-en-3-ol + NADP+ (EC 1.1.1.270; RXN66-19)
   enzyme: 4α-methyl-5α-cholesta-8-en-3-one reductase [Homo sapiens], encoded by HSD17B7 (UNQ2563/PRO6243); located in endoplasmic reticulum membrane
   enzyme: 4α-methyl-5α-cholesta-8-en-3-one 3-reductase [Methylococcus capsulatus], encoded by sdmB (MCA1017)
30. 4α-methyl-5α-cholesta-8-en-3-ol + 3 oxygen + 6 ferrocytochrome b5 + 5 H+ => 4α-carboxy-5α-cholesta-8-en-3β-ol + 6 ferricytochrome b5 + 4 H2O (EC 1.14.18.9; RXN-13710)
   enzyme: 4α-methyl-cholesta-8-enol C4-methyl monooxygenase [Homo sapiens], encoded by MSMO1 (Q15800); located in endoplasmic reticulum membrane, plasma membrane (sensu Animalia)
31. 4α-carboxy-5α-cholesta-8-en-3β-ol + NAD(P)+ => 5α-cholesta-8-en-3-one + CO2 + NAD(P)H (EC 1.1.1.170; RXN66-23)
   enzyme: 4α-carboxy-5α-cholesta-8-en-3β-ol:NAD(P)+ 3-dehydrogenase (decarboxylating) [Homo sapiens], encoded by NSDHL (Q15738)
32. H+ + 5α-cholesta-8-en-3-one + NADPH => zymostenol + NADP+ (EC 1.1.1.270; RXN66-24)
   enzyme: 5α-cholesta-8-en-3-one reductase [Homo sapiens], encoded by HSD17B7 (UNQ2563/PRO6243); located in endoplasmic reticulum membrane
33. zymostenol <=> lathosterol (EC 5.3.3.5; RXN66-25)
   enzyme: Δ7-cholestenol Δ7-Δ8-isomerase [Homo sapiens], encoded by EBP (Q15125)
34. lathosterol + 2 ferrocytochrome b5 + oxygen + 2 H+ => 7-dehydrocholesterol + 2 ferricytochrome b5 + 2 H2O (EC 1.14.19.20; 1.14.21.6-RXN)
   enzyme: 5α-cholest-7-en-3β-ol,NAD(P)H:oxygen 5-oxidoreductase [Homo sapiens], encoded by SC5DL (O75845); located in endoplasmic reticulum membrane
   enzyme: lathosterol 5(6)-desaturase [Solanum lycopersicum], encoded by C5-SD2 (K4BBC6); located in endoplasmic reticulum membrane
   follows step 23
35. 7-dehydrocholesterol + NADPH + H+ => cholesterol + NADP+ (EC 1.3.1.21; RXN66-323)
   enzyme: cholesterol:NADP+ Δ7 -oxidoreductase [Homo sapiens], encoded by DHCR7 (Q9UBM7); inhibited by BM15766, triparanol, trans-1, 4-bis(2-chlorobenzylaminomethyl)cyclohexane dihydrochloride; located in endoplasmic reticulum membrane
   enzyme: 7-dehydrocholesterol reductase [Solanum lycopersicum], encoded by 7-DR2 (K4C9C7); located in endoplasmic reticulum membrane
   enzyme: 7-dehydrocholesterol reductase, gene not recorded (protein Δ5,7-sterol-Δ7 reductase 2)
   enzyme: 7-dehydrocholesterol reductase [Nicotiana benthamiana], encoded by 7-DR2
36. 5α-cholesta-7,24-dien-3β-ol + 2 ferrocytochrome b5 + oxygen + 2 H+ => 7-dehydrodesmosterol + 2 ferricytochrome b5 + 2 H2O (EC 1.14.19.20; RXN-11887)
   enzyme: 5α-cholesta-7,24-dien-3β-ol desaturase, gene not recorded (protein Δ7-sterol-C5-desaturase)
   enzyme: 5α-cholest-7,24-dien-3β-ol,NAD(P)H:oxygen 5-oxidoreductase [Homo sapiens], encoded by SC5DL (O75845); located in endoplasmic reticulum membrane
   enzyme: 5alpha-cholest-7,24-dien-3beta-ol,NAD(P)H:oxygen 5-oxidoreductase [Arabidopsis thaliana], encoded by DWF7
   follows step 22
37. 7-dehydrodesmosterol + NADPH + H+ => desmosterol + NADP+ (EC 1.3.1.21; RXN66-27)
   enzyme: 7-dehydrodesmosterol Δ7 reductase [Arabidopsis thaliana], encoded by DWF5 (At1g50430); located in endoplasmic reticulum
   enzyme: 7-dehydrodesmosterol-reductase [Homo sapiens], encoded by DHCR7 (Q9UBM7); located in endoplasmic reticulum membrane
38. desmosterol + NADPH + H+ => cholesterol + NADP+ (EC 1.3.1.72; RXN66-28)
   enzyme: desmosterol reductase [Bombyx mori], encoded by DHCR24 (H9J893); cofactors: FAD; located in endoplasmic reticulum membrane
   enzyme: cholesterol:NADP+ Δ24-oxidoreductase, gene not recorded (protein 24-dehydrocholesterol reductase precursor)
   enzyme: desmosterol side chain reductase [Solanum tuberosum], encoded by SSR2 (A0A0C6G5J6)
   enzyme: desmosterol side chain reductase [Solanum lycopersicum], encoded by SSR2 (A0A0C6G3Q8); located in endoplasmic reticulum membrane
   enzyme: desmosterol reductase [Arabidopsis thaliana], encoded by DWF1 (At3g19820); located in endoplasmic reticulum
   enzyme: cholesterol:NADP+ delta24-oxidoreductase [Homo sapiens], encoded by DHCR24

Genes (98): PS417_10515, ACAT1, mvaE, thlA1, phbA, bktB, Msed_0656, atoB, phaA, ACAT2, thl, Mpe_A3367, ERG10, AACT2, AACT1, HMGCS1, HMGCS2, mvaS, Hcs1, hmgS, BAP1, hmgB, HMGCR, HMG1, hmgA, HMG2, mvaA, mvk, ERG12, MVK, PMVK, ERG8, MVD1, MVD, IDI1, IPP2, idi, IDI2, fni, IPP1, idiA, FPP1, FDPS, hbgg, VrtD, GPPS, idsA, GPPS-lsu, GPPS-ssu, GGPPS, GGPS1, FPS1, ispA, GPPS.LSU, GPPS.SSU, Stl-SS, FPS, Rv3398c, FPS2, LeFPS1, PS, PSS, SQS2, SS, hpnD, ERG9, SSL-1, FDFT1, SQS1, SQLE, SE, MCA2872, ERG1, SQE1, osc, LSS, ERG7, ERG11, CYP51A1, ERG24, LBR, ERG25, MSMO1, NSDHL, ERG26, HSD17B7, ERG27, sdmB, EBP, DHCR24, SC5DL, C5-SD2, DHCR7, 7-DR2, DWF7, DWF5, SSR2, DWF1

Identifier: PWY66-5
Pathway class: Sterol Biosynthesis
Sub-pathways: trans, trans-farnesyl diphosphate biosynthesis; epoxysqualene biosynthesis; zymosterol biosynthesis; mevalonate pathway I (eukaryotes and bacteria)
Expected taxonomic range: Metazoa
Key reactions: farnesyl diphosphate synthase; mevalonate diphosphate decarboxylase; 3-hydroxy-3methylglutary-CoA reductase
References: PMID 9291139, 11969204, 11519011

Summary:
The sequence of reactions in the cholesterol biosynthetic pathway may vary. This superpathway gives an overview of three possible routes of cholesterol biosynthesis. These routes exist because reduction of the carbon 24,25 double bond on the hydrocarbon side chain of the sterol ring structure by sterol Δ24-reductase can occur at multiple points in the pathway, giving rise to different intermediates. These intermediates, with or without a double bond in the hydrocarbon side chain, can serve as substrates for the other enzymes in the pathway. However, there is evidence that the preferred point of carbon 24,25 double bond reduction is directly after the isomerization of zymosterol [PMID 9291139], as shown in pathway cholesterol biosynthesis I. In [PMID 11519011] and reviewed in [PMID 11969204].
